# O-Phospho-4-hydroxy-L-threonine
KEGG compound C06055
Also called: 4-(Phosphonooxy)-threonine; 4-(Phosphonooxy)-L-threonine; 4-Phosphooxy-L-threonine

Properties
* Formula: C4H10NO7P
* Exact mass: 215.0195
* Mol weight: 215.10

Reactions
* O-Phospho-4-hydroxy-L-threonine + 2-Oxoglutarate <=> 2-Oxo-3-hydroxy-4-phosphobutanoate + L-Glutamate (R05085, EC 2.6.1.52)
* O-Phospho-4-hydroxy-L-threonine + H2O <=> 4-Hydroxy-L-threonine + Orthophosphate (R05086, EC 4.2.3.1)
* O-Phospho-4-hydroxy-L-threonine + NAD+ <=> 2-Amino-3-oxo-4-phosphonooxybutyrate + NADH + H+ (R05681, EC 1.1.1.262)
* O-Phospho-4-hydroxy-L-threonine + NAD+ <=> 3-Amino-2-oxopropyl phosphate + NADH + H+ + CO2 (R05837, EC 1.1.1.262)

Pathways
* Vitamin B6 metabolism (map00750)
* Metabolic pathways (map01100)
* Biosynthesis of cofactors (map01240)

Modules
* Pyridoxal phosphate biosynthesis, erythrose-4P => pyridoxal-P (M00124)

Cross-references
* PubChem: 8325
* ChEBI: 18336
* PDB-CCD: 4TP[PDBj]
* J-GLOBAL: J695.803F
